A glycan

[Properties]
Mass: 666.6
Composition: (Fruf)3 (Glc)1

This glycan is Nystose.
KEGG glycan G00411
Also called: (Fruf)3 (Glc)1

[Cross-references]
CCSD
:
238
698
710
1704
1740
1899
4700
6506
9111
10062
19870
23519
23677
26000
26078
26123
26131
26865
26894
28056
30417
37696
42255
43048
46679
46965
48948
48959
GlyTouCan:
G60726JL
